Organism: Shewanella pealeana (strain ATCC 700345 / ANG-SQ1)

Sub-pathway: L-leucine from 3-methyl-2-oxobutanoate
Step 1 of 4: 2-isopropylmalate synthase, gene leuA (Spea_3828), UniProt A8H9A1, EC 2.3.3.13
  3-methyl-2-oxobutanoate + acetyl-CoA + H2O = (2S)-2-isopropylmalate + CoA + H(+) [RHEA:21524]
  Cofactors: Mn(2+)
  Location: Cytoplasm
  Evidence for the pathway: by sequence model
Step 2 of 4: 3-isopropylmalate dehydratase large subunit, gene leuC (Spea_3826), UniProt A8H999, EC 4.2.1.33
  (2R,3S)-3-isopropylmalate = (2S)-2-isopropylmalate [RHEA:32287]
  Cofactors: [4Fe-4S] cluster
  Evidence for the pathway: by sequence model
Step 2 of 4: 3-isopropylmalate dehydratase small subunit, gene leuD (Spea_3825), UniProt A8H998, EC 4.2.1.33
  (2R,3S)-3-isopropylmalate = (2S)-2-isopropylmalate [RHEA:32287]
  Evidence for the pathway: by sequence model

Pathway: L-leucine biosynthesis (amino-acid biosynthesis) in Shewanella pealeana (strain ATCC 700345 / ANG-SQ1).
